Equation: a 5'-end triphospho-adenylyl-adenylyl-cytidylyl-adenosine in mRNA + GDP + H(+) = a 5'-end (5'-triphosphoguanosine)-adenylyl-adenylyl-cytidylyl-adenosine in mRNA + diphosphate
Left side:
- a 5'-end triphospho-adenylyl-adenylyl-cytidylyl-adenosine in mRNA: GENERIC:16799; reactive part ppp5'AACA-mRNA (CHEBI:156503)
- GDP [GDP(3−)]: CHEBI:58189; formula C10H12N5O11P2, charge -3; SMILES Nc1nc2c(ncn2[C@@H]2O[C@H](COP(=O)([O-])OP(=O)([O-])[O-])[C@@H](O)[C@H]2O)c(=O)[nH]1
- H(+) [hydron]: CHEBI:15378; formula H, charge 1; SMILES [H+]
Right side:
- a 5'-end (5'-triphosphoguanosine)-adenylyl-adenylyl-cytidylyl-adenosine in mRNA: GENERIC:16797; reactive part G5'ppp5'AACA-mRNA (CHEBI:156484)
- diphosphate [diphosphate(3−)]: CHEBI:33019; formula HO7P2, charge -3; SMILES O=P([O-])([O-])OP(=O)([O-])O
Reaction SMILES (left to right): *[C@H]1[C@@H](O)[C@H](N2/C=N\C3=C2N=CN=C3N)O[C@@H]1COP(=O)([O-])O[C@H]1[C@@H](O)[C@H](N2C=C(C)C(=O)NC2=O)O[C@@H]1COP(=O)([O-])O[C@H]1[C@@H](O)[C@H](N2/C=N\C3=C2N=CN=C3N)O[C@@H]1COP(=O)([O-])O[C@H]1[C@@H](O)[C@H](N2/C=N\C3=C2N=CN=C3N)O[C@@H]1COP(=O)([O-])OP(=O)([O-])OP(=O)([O-])[O-].NC1=NC2=C(N=CN2[C@@H]2O[C@H](COP(=O)([O-])OP(=O)([O-])[O-])[C@@H](O)[C@H]2O)C(=O)N1.[H+]>>*[C@H]1[C@@H](O)[C@H](N2/C=N\C3=C2N=CN=C3N)O[C@@H]1COP(=O)([O-])O[C@H]1[C@@H](O)[C@H](N2C=C(C)C(=O)NC2=O)O[C@@H]1COP(=O)([O-])O[C@H]1[C@@H](O)[C@H](N2/C=N\C3=C2N=CN=C3N)O[C@@H]1COP(=O)([O-])O[C@H]1[C@@H](O)[C@H](N2/C=N\C3=C2N=CN=C3N)O[C@@H]1COP(=O)([O-])OP(=O)([O-])OP(=O)([O-])OC[C@H]1O[C@@H](N2C=NC3=C2N=C(N)NC3=O)[C@H](O)[C@@H]1O.O=P([O-])([O-])OP(=O)([O-])O
Status: approved, chemically balanced.
Specific form of: a 5'-end triphospho-(purine-ribonucleoside) in mRNA + GDP + H(+) = a 5'-end (5'-triphosphoguanosine)-(purine-ribonucleoside) in mRNA + diphosphate (RHEA:46292)

Enzymes curated in Swiss-Prot (80 proteins, 80 organisms):
- Human respiratory syncytial virus A (strain A2): L (P28887; experimental; PMID:16189012)
- Vesicular stomatitis Indiana virus (strain San Juan) (VSIV): L (P03523; experimental; PMID:18003731, PMID:26602696, PMID:28053102)
- Australian bat lyssavirus (isolate Bat/AUS/1996) (ABLV): L (Q9QSP0; by similarity)
- Australian bat lyssavirus (isolate Human/AUS/1998) (ABLV): L (Q8JTG9; by similarity)
- Avian metapneumovirus (isolate Canada goose/Minnesota/15a/2001) (AMPV): L (Q2Y2L8; by similarity)
- Bovine ephemeral fever virus (strain BB7721) (BEFV): L (Q9E784; by similarity)
- Bovine respiratory syncytial virus (strain A51908) (BRS): L (O91940; by similarity)
- Canine distemper virus (strain Onderstepoort) (CDV) (Canine morbillivirus): L (P24658; by similarity)
- Chandipura virus (strain I653514) (CHPV): L (P13179; by similarity)
- Drosophila melanogaster sigma virus (isolate Drosophila/USA/AP30/2005) (DMelSV): L (C6S3N3; by similarity)
- European bat lyssavirus 1 (strain Bat/Germany/RV9/1968) (EBLV1): L (A4UHQ2; by similarity)
- European bat lyssavirus 2 (strain Human/Scotland/RV1333/2002) (EBLV2): L (A4UHQ7; by similarity)
- Hendra virus (isolate Horse/Autralia/Hendra/1994): L (O89344; by similarity)
- Hirame rhabdovirus (strain Korea/CA 9703/1997) (HIRRV): L (Q77SJ8; by similarity)
- Human metapneumovirus (strain CAN97-83) (HMPV): L (Q6WB93; by similarity)
- Human parainfluenza 2 virus (strain Toshiba) (HPIV-2): L (P26676; by similarity)
- Human parainfluenza 3 virus (strain Wash/47885/57) (HPIV-3) (Human parainfluenza 3 virus (strain NIH 47885)): L (P12577; by similarity)
- Human respiratory syncytial virus: L (Q9IWW8; by similarity)
- Human respiratory syncytial virus B (strain B1): L (O36635; by similarity)
- Infectious hematopoietic necrosis virus (strain Oregon69) (IHNV): L (Q82707; by similarity)
- Infectious hematopoietic necrosis virus (strain WRAC) (IHNV): L (Q82685; by similarity)
- Isfahan virus (ISFV): L (Q5K2K3; by similarity)
- Lake Victoria marburgvirus (strain Angola/2005) (MARV): L (Q1PD54; by similarity)
- Lake Victoria marburgvirus (strain Musoke-80) (MARV) (Marburg virus (strain Kenya/Musoke/1980)): L (P31352; by similarity)
- Lake Victoria marburgvirus (strain Ozolin-75) (MARV) (Marburg virus (strain South Africa/Ozolin/1975)): L (Q6UY63; by similarity)
- Lake Victoria marburgvirus (strain Popp-67) (MARV) (Marburg virus (strain West Germany/Popp/1967)): L (P35262; by similarity)
- Lake Victoria marburgvirus (strain Ravn-87) (MARV) (Marburg virus (strain Kenya/Ravn/1987)): L (Q1PDC4; by similarity)
- Lettuce big-vein associated virus (isolate Japan/Kagawa) (LBVaV): L (Q8B0U2; by similarity)
- Lettuce necrotic yellows virus (isolate 318) (LNYV): L (Q4W382; by similarity)
- Maize mosaic virus (isolate Maize/United States/Reed/2005) (MMV): L (Q6E0W6; by similarity)
- Measles virus (strain Edmonston) (MeV) (Subacute sclerose panencephalitis virus): L (P12576; by similarity)
- Measles virus (strain Edmonston-AIK-C vaccine) (MeV) (Subacute sclerose panencephalitis virus): L (P35975; by similarity)
- Measles virus (strain Ichinose-B95a) (MeV) (Subacute sclerose panencephalitis virus): L (Q9WMB3; by similarity)
- Mokola virus (MOKV): L (P0C568; by similarity)
- Mumps virus genotype A (strain Jeryl-Lynn) (MuV): L (C0JJA4; by similarity)
- Mumps virus genotype B (strain Miyahara vaccine) (MuV): L (P30929; by similarity)
- Mumps virus genotype N (strain L-Zagreb vaccine) (MuV): L (Q5SC50; by similarity)
- Murine pneumonia virus (strain 15) (MPV): L (Q50EW2; by similarity)
- Newcastle disease virus (strain Beaudette C/45) (NDV): L (P11205; by similarity)
- Newcastle disease virus (strain Chicken/United States/B1/48) (NDV): L (Q9DLD3; by similarity)
- Nipah virus: L (Q997F0; by similarity)
- Parainfluenza virus 5 (strain 21004-WR) (PIV5) (Simian virus 5): L (Q03396; by similarity)
- Parainfluenza virus 5 (strain W3) (PIV5) (Simian virus 5): L (Q88434; by similarity)
- Phocine distemper virus (PDV): L (P35946; by similarity)
- Rabies virus (strain China/DRV) (RABV): L (Q0GBX5; by similarity)
- Rabies virus (strain China/MRV) (RABV): L (Q0GBY0; by similarity)
- Rabies virus (strain ERA) (RABV): L (A3F5L9; by similarity)
- Rabies virus (strain HEP-Flury) (RABV): L (Q8B6J5; by similarity)
- Rabies virus (strain India) (RABV): L (A3RM23; by similarity)
- Rabies virus (strain Nishigahara RCEH) (RABV): L (Q9IPJ5; by similarity)
- Rabies virus (strain PM1503/AVO1) (RABV): L (Q4F8Z9; by similarity)
- Rabies virus (strain Pasteur vaccins / PV) (RABV): L (P11213; by similarity)
- Rabies virus (strain SAD B19) (RABV): L (P16289; by similarity)
- Rabies virus (strain silver-haired bat-associated) (RABV) (SHBRV): L (Q66T60; by similarity)
- Reston ebolavirus (strain Philippines-96) (REBOV) (Reston Ebola virus): L (Q91DD4; by similarity)
- Reston ebolavirus (strain Reston-89) (REBOV) (Reston Ebola virus): L (Q8JPX5; by similarity)
- Rice yellow stunt virus (RYSV) (Rice transitory yellowing virus): L (O10378; by similarity)
- Rinderpest virus (strain RBOK) (RDV): L (P41357; by similarity)
- Sendai virus (strain Enders) (SeV): L (P06829; by similarity)
- Sendai virus (strain Fushimi) (SeV): L (Q06996; by similarity)
- Sendai virus (strain Hamamatsu) (SeV): L (Q9DUD8; by similarity)
- Sendai virus (strain Ohita) (SeV): L (O55528; by similarity)
- Sendai virus (strain Z) (SeV) (Sendai virus (strain HVJ)): L (P06447; by similarity)
- Simian virus 41 (SV41): L (P35341; by similarity)
- Snakehead rhabdovirus (SHRV): L (Q9QJT4; by similarity)
- Sonchus yellow net virus (SYNV): L (P31332; by similarity)
- Spring viremia of carp virus (Rhabdovirus carpia): L (Q91DR9; by similarity)
- Sudan ebolavirus (strain Human/Uganda/Gulu/2000) (SEBOV) (Sudan Ebola virus): L (Q5XX01; by similarity)
- Sudan ebolavirus (strain Maleo-79) (SEBOV) (Sudan Ebola virus): L (Q66802; by similarity)
- Taro vein chlorosis virus (TAVCV): L (Q5GA85; by similarity)
- Tibrogargan virus (strain CS132) (TIBV): L (D8V078; by similarity)
- Tupaia virus (isolate Tupaia/Thailand/-/1986) (TUPV): L (Q4VKV2; by similarity)
- Vesicular stomatitis Indiana virus (strain 85CLB South America) (VSIV): L (Q8B0H5; by similarity)
- Vesicular stomatitis Indiana virus (strain 94GUB Central America) (VSIV): L (Q8B0H0; by similarity)
- Vesicular stomatitis Indiana virus (strain 98COE North America) (VSIV): L (Q8B0I0; by similarity)
- Vesicular stomatitis Indiana virus (strain Mudd-Summers) (VSIV): L (Q98776; by similarity)
- Vesicular stomatitis New Jersey virus (strain Hazelhurst subtype Hazelhurst) (VSNJV): L (P13615; by similarity)
- Vesicular stomatitis New Jersey virus (strain Ogden subtype Concan) (VSNJV): L (P16379; by similarity)
- Zaire ebolavirus (strain Kikwit-95) (ZEBOV) (Zaire Ebola virus): L (Q6V1Q2; by similarity)
- Zaire ebolavirus (strain Mayinga-76) (ZEBOV) (Zaire Ebola virus): L (Q05318; by similarity)

Literature: PMID:20142503, PMID:27213429, PMID:17218273

Enzyme classification: EC 2.7.7.88, GDP polyribonucleotidyltransferase
Rhea entry RHEA:65436.
